Text mining of the figure suggests these Homo sapiens genes: NOS1, SGCA, DTNB, SNTG1, SNTG2, DAG1, SGCD, DTNA, SGCB, SGCE, STAB2, DMD, SNTA1, SNTB1, WDTC1, SGCZ, SSPN, UTRN

Caption: NO/H-NOX regulates Vf-HaHK and Sili-HaHK autophosphorylation activity and their symbiotic relationships with their respective eukaryotic hosts. (A) In V. fischerii, Fe(II)-NO bound H-NOX may inhibit Vf-HaHK autophosphorylation activity which leads to a change in phosphate flow and symbiosis with Euprymna scolopes, the Hawaiian bobtail squid. (B) In Silicibacter sp. TrichCH4B, NO bound H-NOX has been shown to decrease Sili-HaHK autophosphorylation activity, decrease phosphate flow within the Sili-HaHK signalling pathway, and influence its symbiosis with Trichodesmium erythraeum, an algal symbiont.
Paper: Bacterial Haemoprotein Sensors of NO: H-NOX and NosP. Bezalel Bacon, et al. Adv Microb Physiol. ;70:1-36. PMC5659832, Fig. 8
Pathway figure: NO/H-NOX regulates Vf-HaHK and Sili-HaHK autophosphorylation activity and their symbiotic relationships with their respective eukaryotic hosts
